Heme O biosynthesis in Rhodopseudomonas palustris (strain BisA53)

Class: Porphyrin-containing compound metabolism

Sub-pathway: heme O from protoheme
Step 1 of 1: Protoheme IX farnesyltransferase, gene ctaB (RPE_4753), UniProt Q07HB2, EC 2.5.1.141
  heme b + (2E,6E)-farnesyl diphosphate + H2O = Fe(II)-heme o + diphosphate [RHEA:28070]
  Location: Cell inner membrane; Multi-pass membrane protein
  Function: Converts heme B (protoheme IX) to heme O by substitution of the vinyl group on carbon 2 of heme B porphyrin ring with a hydroxyethyl farnesyl side group.
  Evidence for the pathway: by sequence model
